LMP014578, phosphatidylinositol-4-phosphate 5-kinase-like 1 (Macaca mulatta)

Lipid-related gene in the LIPID MAPS Proteome Database (LMP014578).

Map Location: chromosome:15